Organism: Chlamydia pneumoniae (Chlamydophila pneumoniae)

Sub-pathway: protoheme from protoporphyrin-IX
Step 1 of 1: Ferrochelatase, gene hemH (CPn_0603), UniProt Q9Z7V1, EC 4.98.1.1
  heme b + 2 H(+) = protoporphyrin IX + Fe(2+) [RHEA:22584]
  Location: Cytoplasm
  Function: Catalyzes the ferrous insertion into protoporphyrin IX.
  Evidence for the pathway: by sequence model

Pathway: protoheme biosynthesis (porphyrin-containing compound metabolism) in Chlamydia pneumoniae (Chlamydophila pneumoniae).
